Protein: RUNX1/RUNX1T1 fusion
Species: Homo sapiens
Database: PhosphoSitePlus regulatory sites
UniProt: A0A7S8LV65

Modified sites with a known effect (2):
- K58 monomethylation: AGAALAGkLRSGDRS | process: carcinogenesis, induced; cell growth, induced; transcription, inhibited | note: essential for leukemic cell expansion | PMID 31699991
- K58 acetylation: AGAALAGkLRSGDRS | process: transcription, induced | PMID 31699991
